PCGF2 (polycomb group ring finger 2)
Signalling relations curated in SPIKE. Organism: Homo sapiens.

- Member of: PRC1 (complex)
- Interacts with: E2F6 [PMID 11171983]; UBE2L6 (Y2H) [PMID 19690564]; CCND2 [PMID 16182291]; UBE2T (Y2H) [PMID 19690564]